EC 3.7.1.19: 2,6-dihydroxypseudooxynicotine hydrolase (BRENDA)
Reaction: 1-(2,6-dihydroxypyridin-3-yl)-4-(methylamino)butan-1-one + H2O = 2,6-Dihydroxypyridine + 4-methylaminobutanoate
Class: Hydrolases > Acting on carbon-carbon bonds > In ketonic substances
Synonyms: 2,6-dihydroxy-pseudo-oxynicotine hydrolase, 2,6-dihydroxypseudooxynicotine hydrolase, DHPONH, PONH
KEGG pathways: Microbial metabolism in diverse environments; Nicotinate and nicotinamide metabolism
MetaCyc pathways: nicotine degradation I (pyridine pathway)

Ganas, P.; Sachelaru, P.; Mihasan, M.; Igloi, G.L.; Brandsch, R. Two closely related pathways of nicotine catabolism in Arthrobacter nicotinovorans and Nocardioides sp. strain JS614 (2008), Arch. Microbiol., 189, 511-517.
Organisms: Nocardioides sp., Nocardioides sp. JS614 / ATCC BAA-499, Paenarthrobacter nicotinovorans
Protein: Q93NG6 [Paenarthrobacter nicotinovorans]
Substrates and products: 2,6-dihydroxypseudooxynicotine + H2O -> 2,6-dihydroxypyridine + 4-methylaminobutanoate [Nocardioides sp., Paenarthrobacter nicotinovorans, Nocardioides sp. JS614 / ATCC BAA-499]
Names used: 2,6-dihydroxy-pseudo-oxynicotine hydrolase [Nocardioides sp., Paenarthrobacter nicotinovorans]; PONH [Nocardioides sp., Paenarthrobacter nicotinovorans]

Sachelaru, P.; Schiltz, E.; Igloi, G.L.; Brandsch, R. An alpha/beta-fold C-C bond hydrolase is involved in a central step of nicotine catabolism by Arthrobacter nicotinovorans (2005), J. Bacteriol., 187, 8516-8519.
Organisms: Paenarthrobacter nicotinovorans
Substrates and products: 2,6-dihydroxypseudooxynicotine + H2O -> 2,6-dihydroxypyridine + 4-methylaminobutanoate
KM: 0.006 mM for 2,6-dihydroxypseudooxynicotine (in 75 mM phosphate buffer, pH 7.5, temperature not specified in the publication)
kcat: 792 s-1 for 2,6-dihydroxypseudooxynicotine (in 75 mM phosphate buffer, pH 7.5, temperature not specified in the publication)
Subunits: monomer (1 * 43000, SDS-PAGE); monomer (1 * 43555, calculated from amino acid sequence)
Molecular weight: 43000 Da (gel filtration); 43555 Da (1 * 43555, calculated from amino acid sequence)
pH optimum: 7.5
pH range: 5-10
Cloning: expressed in Escherichia coli XL-1 Blue cells
Purification: Ni-chelating Sepharose column chromatography
Names used: 2,6-dihydroxypseudooxynicotine hydrolase; DHPONH